MNXR96795: Cardiolipin synthase (homo sapiens)

Reaction: CMP + Cardiolipin = CDP diacylglycerol (homo sapiens) + Phosphatidylglycerol (homo sapiens) + H(+)
Mass and charge balanced.
Compounds:
- CMP (MNXM1103302; chebi:60377), C9H12N3O8P, charge -2, SMILES NC1=NC(=O)N([C@@H]2O[C@H](COP(=O)([O-])[O-])[C@@H](O)[C@H]2O)C=C1
- Cardiolipin (MNXM731145; keggC:C05980), C13H18O17P2*4, charge 0, SMILES [*]C(=O)OC[C@H](COP(=O)(O)OCC(O)COP(=O)(O)OC[C@@H](COC([*])=O)OC([*])=O)OC([*])=O
- CDP diacylglycerol (homo sapiens) (MNXM1104245; biggM:cdpdag_hs), C14H17N3O15P2*2, charge -2, SMILES [*]C(=O)OC[C@H](COP(=O)([O-])OP(=O)([O-])OC[C@H]1O[C@@H](N2C=CC(N)=NC2=O)[C@H](O)[C@@H]1O)OC([*])=O
- Phosphatidylglycerol (homo sapiens) (MNXM1107653; biggM:pglyc_hs), C8H12O10P*2, charge -1, SMILES [*]C(=O)OCC(COP(=O)([O-])OCC(O)CO)OC([*])=O
- H(+) (MNXM1; mnx:PROTON), H, charge 1, SMILES [H+]

The same reaction in each source database:
- BiGG CLS_hs (Cardiolipin synthase (homo sapiens)): CMP C9H12N3O8P + H+ + Cardiolipin (homo sapiens) = CDP diacylglycerol (homo sapiens) + Phosphatidylglycerol (homo sapiens)
- BiGG HMR_0586 (CDP-Diacylglycerol:Phosphatidylglycerol 3-Phosphatidyltransferase): CMP C9H12N3O8P + H+ + Cardiolipin (homo sapiens) = CDP diacylglycerol (homo sapiens) + Phosphatidylglycerol (homo sapiens)
